Organism: Homo sapiens
Source: DisGeNet, disease

Members (2):
- MT-ND4, MT-ND6

Category: LEBER OPTIC ATROPHY AND DYSTONIA